# POMZP3
Organism: Homo sapiens
Identifier: Q6PJE2
Protein name: POM121 and ZP3 fusion protein

Regulation collected from pathway and interaction resources:
AR (Androgen receptor) regulates transcription of POMZP3 [HTRIdb; PMID 20610535]

Intercellular roles and location: ecm, extracellular, intracellular